Organism: Alteromonas macleodii 'Deep ecotype'
Source: RegPrecise 3
Regulator type: Transcription factor
Regulation mode: repressor
Size: 5 genes in 2 operons
Method: comparative genomics reconstruction; positions are relative to the first gene's start codon

Regulated operons:
- bioA. Site: TTGTcAACt-(15)-ccTTTACcA at -18 (score 6.9). Genes: bioA (MADE_02212): Adenosylmethionine-8-amino-7-oxononanoate aminotransferase (EC 2.6.1.62).
- bioB-bioF-bioC-bioD. Site: TgGTAAAgg-(15)-aGTTgACAA at -86 (score 6.9). Genes: bioB (MADE_02211): Biotin synthase (EC 2.8.1.6); bioF (MADE_02210): 8-amino-7-oxononanoate synthase (EC 2.3.1.47); bioC (MADE_02209): Biotin biosynthesis protein BioC; bioD (MADE_02208): Dethiobiotin synthetase (EC 6.3.3.3).

Regulon: BirA regulon
Biological process: Biotin biosynthesis
Effector: Biotin
Regulator family: BirA
Regulator locus tag: MADE_03573
Regulog: BirA - Alteromonadales
